RHEA:88167: josamycin + ATP = josamycin 2'-O-phosphate + ADP + H(+)

Left side:
- josamycin [josamycin(1+)]: CHEBI:747782; formula C42H70NO15, charge 1
- ATP [ATP(4−)]: CHEBI:30616; formula C10H12N5O13P3, charge -4; SMILES Nc1ncnc2c1ncn2[C@@H]1O[C@H](COP(=O)([O-])OP(=O)([O-])OP(=O)([O-])[O-])[C@@H](O)[C@H]1O
Right side:
- josamycin 2'-O-phosphate [josamycin 2'-O-phosphate(1-)]: CHEBI:747784; formula C42H69NO18P, charge -1
- ADP [ADP(3−)]: CHEBI:456216; formula C10H12N5O10P2, charge -3; SMILES Nc1ncnc2c1ncn2[C@@H]1O[C@H](COP(=O)([O-])OP(=O)([O-])[O-])[C@@H](O)[C@H]1O
- H(+) [hydron]: CHEBI:15378; formula H, charge 1; SMILES [H+]
Status: approved, chemically balanced.

Enzymes curated in Swiss-Prot (1 proteins, 1 organisms):
- Escherichia coli O83:H1 (strain NRG 857C / AIEC): mphB, Macrolide 2'-phosphotransferase II protein MphB (A0A0H3EUF3; curator inference; PMID:10428938, PMID:15033229)

Literature: PMID:1330822
